YDR034C-C (SGD:S000007344)
Organism: Saccharomyces cerevisiae S288C
Type: Gene Ontology causal activity model

Annotated activities:
- YDR034C-C has RNA binding [sequence similarity: PMID 9582191]
- YDR034C-C acts in retrotransposition [sequence similarity: PMID 9582191]
Other statements:
- YDR034C-C (located in retrotransposon nucleocapsid) [sequence similarity: PMID 9582191]